Reaction: excited coelenteramide h monoanion (MNXM1107228) + CO2 (MNXM13) + hnu (MNXM517) = coelenterazine h (MNXM2155) + O2 (MNXM735438)
Not balanced or not checked.

The same reaction in each source database:
- Rhea: coelenterazine h + O2 = excited coelenteramide h monoanion + CO2 + H(+)

Names: Renilla-type luciferase
EC numbers: 1.13.12.5 (Renilla-type luciferase)
Source identifiers: Rhea 14765
MetaNetX MNXR165686
